Pathway figure: The hypothesized GA signaling pathway in Arabidopsis and the sex determination pathway in the fern Ceratopteris richardii including the involvement of ABA
Paper: Abscisic acid (ABA) and key proteins in its perception and signaling pathways are ancient, but their roles have changed through time. Frances C. Sussmilch, et al. Plant Signal Behav. 2017;12(9):e1365210. PMC5640182, F1

Caption: The hypothesized GA signaling pathway in Arabidopsis and the sex determination pathway in the fern Ceratopteris richardii including the involvement of ABA. Arrows indicate activating events, while bars represent repressive events. Dashed lines indicate putative effects. Adapted from ref. .
